Curated chemical-gene interactions, Comparative Toxicogenomics Database
Organism: Homo sapiens

Effects on cell and tissue processes:
- [epigallocatechin gallate affects regulation of cellular metabolic process] which results in decreased abundance of the compound, in HT29 Cells (PMID 32512070)
- [Zoledronic Acid affects regulation of cellular metabolic process] which results in decreased abundance of the compound, in Kidney Tubules, Proximal, Epithelial Cells, Cell Line (PMID 28871336)
- [[Plasticizers co-treated with Cosmetics co-treated with Flame Retardants co-treated with perfluorooctanoic acid co-treated with Phytoestrogens] affects UDP metabolic process] which affects the abundance of the compound, in MCF-7 Cells (PMID 33325755)

Compound: Uridine Diphosphate N-Acetylglucosamine (MeSH D014537)
